Kulyashov2020 - Genome-Scale Metabolic Model for Geobacillus icigianus (BioModels BIOMD0000001091): Drug metabolism - other enzymes
Organism: Geobacillus icigianus
3 reactions and 6 genes.
The model assigns no subsystems; reactions are grouped by the KEGG pathway of their KEGG reaction, so a group may be only a fragment of its pathway.

1. 5,6-dihydro-5-fluorouracil amidohydrolase, EC 3.5.2.2
   5-Fluorodihydrouracil + H2O ⇌ 2-Fluoro-3-ureidopropionic acid + H+  (cytosol)
   Genes: KFX32827.1 and KFX32571.1 and KFX30945.1
   KEGG R08227; MetaNetX MNXR95055

2. 5-fluorouridine monophosphate:diphosphate phospho-alpha-D-ribosyl-transferase, EC 2.4.2.10
   5-FU + PRPP ⇌ 5-Fluorouridine monophosphate + PPi  (cytosol)
   Genes: EP10_03095 and KFX35719.1
   KEGG R08231; MetaNetX MNXR95071

3. 5'-deoxy-5-fluorocytidine aminohydrolase, EC 3.5.4.5
   5'-Deoxy-5-fluorocytidine + H2O + H+ ⇌ Doxifluridine + NH3  (cytosol)
   Genes: EP10_06915
   KEGG R08221; MetaNetX MNXR111785